PSEN2: innate immunity interactions
Curated in InnateDB. Organism: Homo sapiens.

- Cleavage reaction involving PSEN2 and Casp1 (cleavage; Casp1 as enzyme, PSEN2 as enzyme target). protease assay, PMID 10069390
- Cleavage reaction involving PSEN2 and Casp3 (cleavage; Casp3 as enzyme, PSEN2 as enzyme target). protease assay, PMID 10069390
- Cleavage reaction involving PSEN2 and Casp6 (cleavage; Casp6 as enzyme, PSEN2 as enzyme target). protease assay, PMID 10069390
- Cleavage reaction involving PSEN2 and Casp7 (cleavage; Casp7 as enzyme, PSEN2 as enzyme target). protease assay, PMID 10069390
- Cleavage reaction involving PSEN2 and Casp8 (cleavage; Casp8 as enzyme, PSEN2 as enzyme target). protease assay, PMID 10069390
- IRAK2 interacts with PSEN2 (physical association). anti tag coimmunoprecipitation, epithelial cell, embryonic kidney cell line, PMID 18996842
- PSEN2 interacts with POLR2F (transcriptional regulation; PSEN2 dna). chromatin immunoprecipitation assay, lymphocyte, Burkitt lymphoma cell line, PMID 23994473
- PSEN2 interacts with TRAF6 (physical association). anti tag coimmunoprecipitation, epithelial cell, embryonic kidney cell line, PMID 18996842; affinity chromatography technology, PMID 18996842; affinity chromatography technology, PMID 23707529